MNXR119596: reaction in the MetaNetX namespace

Reaction: ardeemin FQ + 3 diphosphate + 2 H(+) + 3 AMP + H2O = L-alanine + anthranilate + 3 ATP + L-tryptophan
Mass and charge balanced.
Compounds:
- ardeemin FQ (MNXM1100784; metacycM:CPD-16984), C21H18N4O2, charge 0, SMILES C[C@@H]1C(=O)N[C@@H](CC2=CNC3=CC=CC=C23)C2=NC3=CC=CC=C3C(=O)N21
- diphosphate (MNXM11; chebi:33019), HO7P2, charge -3, SMILES [H]OP(=O)([O-])OP(=O)([O-])[O-]
- H(+) (MNXM1; mnx:PROTON), H, charge 1, SMILES [H+]
- AMP (MNXM728294; chebi:456215), C10H12N5O7P, charge -2, SMILES NC1=NC=NC2=C1N=CN2[C@@H]1O[C@H](COP(=O)([O-])[O-])[C@@H](O)[C@H]1O
- H2O (WATER; mnx:WATER), H2O, charge 0, SMILES [H]O[H]
- L-alanine (MNXM1105732; chebi:57972), C3H7NO2, charge 0, SMILES C[C@H]([NH3+])C(=O)[O-]
- anthranilate (MNXM188; chebi:16567), C7H6NO2, charge -1, SMILES NC1=C(C(=O)[O-])C=CC=C1
- ATP (MNXM3; chebi:30616), C10H12N5O13P3, charge -4, SMILES NC1=NC=NC2=C1N=CN2[C@@H]1O[C@H](COP(=O)([O-])OP(=O)([O-])OP(=O)([O-])[O-])[C@@H](O)[C@H]1O
- L-tryptophan (MNXM741553; chebi:57912), C11H12N2O2, charge 0, SMILES [NH3+][C@@H](CC1=CNC2=C1C=CC=C2)C(=O)[O-]
EC numbers: 6.3.2

The same reaction in each source database:
- MetaCyc RXN-15762: anthranilate + L-alanine + L-tryptophan + 3 ATP => ardeemin FQ + 3 AMP + 3 diphosphate + H2O + 2 H+
- ModelSEED rxn44718: 3 ATP + L-Alanine + L-Tryptophan + Anthranilate = H2O + 3 PPi + 3 AMP + 5 H+ + ardeemin FQ
